Aging_Study_Quadrant3 (Virtual Cell model, repository virtualcell/vcdb)

cloned from '705dataset3' owned by user pallyjoel
cloned from '2012-06-08-SampleBistab' owned by user mblinov
cloned from '2012-05-17-SampleBistab' owned by user pallyjoel
cloned from '2012-05-01-bistab' owned by user mblinov
cloned from '2012-04-24-bistab' owned by user pallyjoel
cloned from '2012-04-05-bistab' owned by user mblinov


Species
- Death: initial 0
- Frailty: initial 51
- Robustness: initial 49
- IL6: initial 0.00623
- IGF1: initial 148

Reactions
1. r1: (nothing) => IGF1
   modifier: IL6 (lowers the rate)
   rate = (k2 / (1.0 + ((KscalIL6 * IL6) ^ m)))
   in Blood
2. r2: IL6 => (nothing)
   rate = (k3 + (k4 * IL6))
   in Blood
3. r3: IGF1 => (nothing)
   rate = (k5 + (k6 * IGF1))
   with k5 = 0 uM.s-1, k6 = 0.0106 s-1
   in Blood
4. r4: Frailty <=> Robustness
   modifier: IGF1 (raises the rate)
   rate = (kr * Frailty * IGF1)
   in Blood
5. r5: Robustness <=> Frailty
   modifier: IL6 (raises the rate)
   rate = (kf * Robustness * IL6)
   in Blood
6. r6: Frailty <=> Death
   modifier: IL6 (raises the rate)
   rate = (kd * Frailty * IL6)
   in Blood
7. r0: (nothing) => IL6
   modifier: IGF1 (lowers the rate)
   rate = (k1 / (1.0 + ((KscalIGF * IGF1) ^ n)))
   in Blood

Parameters
k1 = 0.104; k2 = 69.5; k3 = 0 uM.s-1; k4 = 0.06772 s-1; n = 2; kr = 1 uM-1.s-1; kf = 1 uM-1.s-1; kd = 0.001 uM-1.s-1; m = 2; KscalIL6 = 1000 uM-1; KscalIGF = 0.1 uM-1